L-ribulose-5-phosphate 4-epimerase sgbE (sgbE, b3583, UniProt P37680); also called Phosphoribulose isomerase

Organism: Escherichia coli K-12 MG1655
EC: 5.1.3.4
General function: Involved in metal ion binding
Specific function: Catalyzes the isomerization of L-ribulose 5-phosphate to D-xylulose 5-phosphate. May be involved in the utilization of 2,3- diketo-L-gulonate

Reactions
L-Ribulose 5-phosphate => Xylulose 5-phosphate (PMID 22102590)

Pathways
Ascorbate and aldarate metabolism (ec00053); Metabolic pathways (eco01100); Microbial metabolism in diverse environments (ec01120); Pentose and glucuronate interconversions (ec00040)

Metabolites
L-ribulose 5-phosphate; L-Ribulose 5-phosphate; Xylulose 5-phosphate

Gene Ontology
Function: binding; catalytic activity; cation binding; ion binding; isomerase activity; L-ribulose-phosphate 4-epimerase activity; metal ion binding; racemase and epimerase activity; racemase and epimerase activity, acting on carbohydrates and derivatives; transition metal ion binding; zinc ion binding
Process: alcohol metabolic process; arabinose catabolic process; L-arabinose catabolic process; metabolic process; monosaccharide metabolic process; pentose catabolic process; pentose metabolic process; small molecule metabolic process

References
PMID 9278503, PMID 16738553, PMID 10913097, PMID 8041620, PMID 11741871